hsa-miR-3192-5p
Homo sapiens, miRTarBase

Content: experimentally tested microRNA to target interactions; genes are those of the organism named

Weak evidence from HITS-CLIP, PMID 19536157 (13):
AJAP1 ATF7IP BTNL3 F9 NCAPG2 NUP98 RAB21 SDHAF2 TMBIM4 TMEM120B YWHAZ ZCCHC24 ZNF85

Weak evidence from HITS-CLIP, PMID 22927820 (2):
- SEPTIN6 (septin 6)
- SYT15 (synaptotagmin 15)

Weak evidence from HITS-CLIP, PMID 23313552 (22):
ZNF417 USP9Y C14orf119 SPAST GPKOW CCNB1 ZMYM1 GAPVD1 ZNF117 SLC60A1 EPG5 CCDC77 ZNF548 ZNF681 RAB33B LRIG2 PRR13 MOB3A TRUB2 OSMR HAVCR1 SGSM2

Weak evidence from HITS-CLIP, PMID 23706177 (10):
DUSP19, F2RL2, TRMT9B, MRPS10, KAT7, ZNF573, SCRG1, IBA57, SMS, INTS7

Weak evidence from HITS-CLIP, PMID 23824327 (37):
A4GALT, ACAP2, AP1M1, APOLD1, ATCAY, COL9A2, COXFA4P1, GRWD1, H2BC15, HINT1, HIVEP3, HOOK3, MACF1, MBL2, MOCS3, MTHFD2, NEGR1, PEX26, PKD1, PLCE1, POPDC1, PPEF2, RAB36, RGS6, RNF152,
RPH3AL, SHROOM3, SIRAL2, TIAL1, TREM1, TRIM13, TRPC4AP, ULBP3, ZNF500, ZNF689, ZNF878, ZNF891

Weak evidence from HITS-CLIP, PMID 27418678 (4):
- ABCB7 (ATP binding cassette subfamily B member 7)
- CERS4 (ceramide synthase 4)
- TRAPPC2 (trafficking protein particle complex subunit 2)
- ZNF774 (zinc finger protein 774)

Weak evidence from PAR-CLIP, PMID 20371350 (7):
ARPC3, HES6, IQSEC3, SLC35E2A, VAV2, VDAC2, ZNF277

Weak evidence from PAR-CLIP, PMID 21572407 (4):
- TRIM4 (tripartite motif containing 4)
- CTTNBP2NL (CTTNBP2 N-terminal like)
- BMP3 (bone morphogenetic protein 3)
- LETM1 (leucine zipper and EF-hand containing transmembrane protein 1)

Weak evidence from PAR-CLIP, PMID 22012620 (2):
- CALHM5 (calcium homeostasis modulator family member 5)
- PHC1 (polyhomeotic homolog 1)

Weak evidence from PAR-CLIP, PMID 22100165 (3):
- SRGAP2 (SLIT-ROBO Rho GTPase activating protein 2)
- ZNF491 (zinc finger protein 491)
- BEST3 (bestrophin 3)

Weak evidence from PAR-CLIP, PMID 22291592 (1):
CHRNB2

Weak evidence from PAR-CLIP, PMID 23446348 (14):
- H2AC8 (H2A clustered histone 8)
- SLC35E1 (solute carrier family 35 member E1)
- DFFA (DNA fragmentation factor subunit alpha)
- RAD51 (RAD51 recombinase)
- NRF1 (nuclear respiratory factor 1)
- NCKIPSD (NCK interacting protein with SH3 domain)
- GLUL (glutamate-ammonia ligase)
- ZNF250 (zinc finger protein 250)
- GARIN1A (golgi associated RAB2 interactor 1A)
- MAPK1IP1L (mitogen-activated protein kinase 1 interacting protein 1 like)
- ZNF860 (zinc finger protein 860)
- CDC14B (cell division cycle 14B)
- RRP7A (ribosomal RNA processing 7 homolog A)
- TRAM2 (translocation associated membrane protein 2)

Weak evidence from PAR-CLIP, PMID 23592263 (47):
AVL9, BTF3L4, CLCC1, CLSPN, CNNM4, CRISPLD2, CXCL16, CYP1B1, CYP20A1, DDX19A, DHX40, DISC1, EPS15L1, FADS6, GTPBP2, IFNLR1, KBTBD12, KHSRP, LIX1L, MAT2A, MIMS1, MLLT1, MORN4, MRPL12, NACC1,
NOA1, OPA3, OTULINL, PHF5A, PIK3C2B, QDPR, RASL10B, SCAMP4, SIGLEC14, SIPA1, SLC35F6, SLC7A5, SRRD, SSBP2, TBL1XR1, TMEM209, TMEM239, TMEM63C, ZBTB38, ZFP69B, ZNF394, ZNF490

Weak evidence from PAR-CLIP, PMID 23708386 (2):
CNGA2, VPS26C

Weak evidence from PAR-CLIP, PMID 24398324 (3):
KRT8, KRAS, H2BC5

Weak evidence from PAR-CLIP, PMID 26701625 (43):
NBL1 ZBTB3 DCBLD2 ZNF726 ZYG11A SLC5A5 PTPA GEN1 ILF3 HOXB6 SUPT7L BCL9L ZNF570 FGF19 FAHD1 CHST1 CTSA C17orf75 PGBD4 TTC9C CAPNS1 PCGF3 RBM20 TSKU PEAK1
PELP1 MTSS2 PCCB RPS6KA4 FBXW7 YY1 BICDL1 KLHL36 POLL ULK2 AGO2 TERF1 MICOS10-NBL1 GTF3C1 MICB C11orf98 MYPN SPEM1

Weak evidence from PAR-CLIP, PMID 27292025 (63):
RC3H1 GLP2R RESF1 RANBP6 CRK RASA4 BKGD NFAT5 RDH10 PPP1R15A FAM241A XTBD1 FDXACB1 FOXK1 DMKN PPP1R3G EEF2K SPIB ESF1 CYTH2 TMPRSS12 TRIM72 FOXP4 CDR1 NOL9
VPS53 TRMO ASPA IRGQ ABCG8 MRNIP PSENEN RPL18A HOMEZ NUDT19 FBXO48 MSMO1 ZNF607 SCO1 HMGN2 CDC42EP4 GNPTG CRCP MRPS23 TLCD2 SENP5 FYTTD1 LPAR2 C3 TGS1
PPP1R12B ZNF124 TACO1 GCNT3 PLXNA3 TNNI1 DDX19B PDZD8 BTG2 PLEKHG3 OCIAD2 C6orf132 RBMS2
